Pathway figure: Pathways for therapeutic drug absorption via the oral route
Paper: Designing the new generation of intelligent biocompatible carriers for protein and peptide delivery. Angela M. Wagner, et al. Acta Pharm Sin B. 2018 Mar;8(2):147-164. PMC5925450, F3

Caption: Pathways for therapeutic drug absorption via the oral route. (A) Protein therapeutic entering the bloodstream via the transcellular pathway (passing through epithelial cells). (B) By altering or disrupting the tight junctions, proteins are able to transport to the bloodstream via the paracellular pathway (in between adjacent cells). (C) Proteins may also enter the bloodstream via transcytosis or cell receptor mediated endocytosis. There is significant literature currently studying this pathway of entry. (D) By entering the M cells of the Peyer's patches, protein may be absorbed into the lymphatic system. Here, antigens can interact with antigen presenting cells (e.g., macrophages and dendritic cells), which are critical for elicitation of protective immunity.
